peroxiredoxin-(S-hydroxy-S-oxocysteine) (cpd24760) in ModelSEED biochemistry

formula C3H5NO3R2S, charge 0; SMILES *[NH2+][C@@H](CS(=O)[O-])C(*)=O

Synonyms: 3-sulfinoalanine residue; L-cysteinesulfinic acid residue; S-hydroxy-S-oxo-L-cysteine residue; a [1-Cys peroxiredoxin]-(S-hydroxy-S-oxocysteine); a [peroxiredoxin]-(S-hydroxy-S-oxocysteine)

MetaCyc CPD-7250; ChEBI 61967

Consumed in:
- ATP + peroxiredoxin-(S-hydroxy-S-oxocysteine) + Protein-Dithiols <=> ADP + Phosphate + peroxiredoxin-(S-hydroxycysteine) + Protein-Disulfides (rxn17368, EC 1.8.98.2)
- ATP + peroxiredoxin-(S-hydroxy-S-oxocysteine) + Protein-Red-Disulfides <=> ADP + Phosphate + peroxiredoxin-(S-hydroxycysteine) + Protein-Ox-Disulfides (rxn57113)